Transport systems of one family in the Transporter Classification Database (Acyl CoA ligase-coupled transporters).

Peroxisomal carnitine O-acetyl transferase (carnitine acylase (CAT or CrAT))AnimalsCrAT of Homo sapiens (P43155)
Protein: CRAT (P43155) - Carnitine O-acetyltransferase - Homo sapiens (Human) - Peroxisome
Structures: 1NM8, 1S5O
OMIM: 600184
PMIDs: 15164053, 15489334, 7945262, 7829107, 19608861, 12562770, 15099582

Peroxisomal carnitine O-octanoyl transferase (CrOT)AnimalsCrOT of Homo sapiens (Q9UKG9)
Protein: CROT (Q9UKG9) - Peroxisomal carnitine O-octanoyltransferase - Homo sapiens (Human) - Peroxisome
OMIM: 606090
PMIDs: 10486279, 12690205, 15489334, 11790793

Carnitine palmitoyltransferase-1 is a transmembrane protein located in and on the outer mitochondrial membrane where it catalyzes the conversion of acyl-coenzyme A esters to acyl-carnitine esters (Adeva-Andany et al. 2017).
Example: Carnitine palmitoyltransferase-1 of Homo spaines
Substrates: (R)-carnitine
Protein: CPT1A (P50416) - Carnitine O-palmitoyltransferase 1, liver isoform - Homo sapiens (Human) - 2 TMS - Mitochondrion outer membrane / Multi-pass membrane protein
Structures: 2LE3

The entry described above is The Carnitine O-Acyl Transferase (CarAT) Family (TC 4.C.2).